Pathway: L-fucose degradation
Organism: Oryctolagus cuniculus (Rabbit)

Class: Carbohydrate degradation

Member: L-fucose dehydrogenase, gene HSD17B14, UniProt A0AAT9JA24, EC 1.1.1.122
  L-fucose + NAD(+) => L-fucono-1,5-lactone + NADH + H(+) [RHEA:81515] PMID:38944119
  D-arabinose + NAD(+) => D-arabinono-1,5-lactone + NADH + H(+) [RHEA:81519] PMID:38944119
  L-galactose + NAD(+) => L-galactono-1,5-lactone + NADH + H(+) [RHEA:81523] PMID:38944119
  Function: Catalyzes the NAD(+)-dependent oxidation of L-fucose, yielding L-fucono-1,5-lactone, which rapidly converts spontaneously to L-fucone-1,4-lactone. Can also act on D-arabinose and L-galactose, with lower catalytic efficiency. Does not use NADPH. May be the initial enzyme of the putative L-fucose degradation pathway in mammals.
  Evidence for the pathway: curator inference
